GPCR agonism bias towards insulin receptor activation
The Biased G-Protein-Coupled Receptor Agonism Bridges the Gap between the Insulin Receptor and the Metabolic Syndrome. Iryna Liauchonak, et al. Int J Mol Sci. 2018 Feb;19(2):575. PMC5855797, F2

Mechanism of GPCR agonism bias towards insulin receptor activation. Bradykinin and angiotensin II are complexed with the neuromedin B receptor (NMBR), IRβ, and Neu-1. Bradykinin and angiotensin II preferentially lead to insulin receptor signaling by first forming a complex with NMBR (1). This heterodimerization leads Gα, β, and γ (2) to activate MMP-9 (3). Upon activation, MMP-9 removes EBP (4), which in turn activates Neu-1 (5). Crosstalk between these activated components leads to the phosphorylation and subsequent activation of insulin receptor substrate 1 (IRS1) (6), initiating the phosphoinositide 3-kinase - protein kinase B (PI3K-AKT) pathway, in addition to others, without the presence of insulin. Taken in part from Haxho et al [] © 2017 The Authors © 2017 Published by Elsevier Inc. https://doi.org/10.1016/j.cellsig.2017.12.006. The CC-BY license allows users to copy, to create extracts, abstracts and new works from the Article.

Candidate Homo sapiens genes, from OCR of the figure and alias matching: AR, EBP, MMP9, NMBR, IRS1
